H3f3b: innate immunity interactions
Curated in InnateDB. Organism: Mus musculus.

H3f3b physically interacts with CHUK (physical interaction). anti tag coimmunoprecipitation, keratinocyte, skin, PMID 17643371